Organism: Prochlorococcus marinus (strain MIT 9313)

Member: Bifunctional protein GlmU, gene glmU (PMT_0400), UniProt Q7V8F2, EC 2.7.7.23, 2.3.1.157
  alpha-D-glucosamine 1-phosphate + acetyl-CoA = N-acetyl-alpha-D-glucosamine 1-phosphate + CoA + H(+) [RHEA:13725]
  N-acetyl-alpha-D-glucosamine 1-phosphate + UTP + H(+) = UDP-N-acetyl-alpha-D-glucosamine + diphosphate [RHEA:13509]
  Cofactors: Mg(2+)
  Location: Cytoplasm
  Evidence for the pathway: by sequence model
Member: Lipid-A-disaccharide synthase, gene lpxB (PMT_1409), UniProt Q7V5X6, EC 2.4.1.182
  a lipid X + a UDP-2-N,3-O-bis[(3R)-3-hydroxyacyl]-alpha-D-glucosamine = a lipid A disaccharide + UDP + H(+) [RHEA:67828]
  Evidence for the pathway: by sequence model
Member: UDP-3-O-acylglucosamine N-acyltransferase, gene lpxD (PMT_0530), UniProt Q7V843, EC 2.3.1.191
  a UDP-3-O-[(3R)-3-hydroxyacyl]-alpha-D-glucosamine + a (3R)-hydroxyacyl-[ACP] = a UDP-2-N,3-O-bis[(3R)-3-hydroxyacyl]-alpha-D-glucosamine + holo-[ACP] + H(+) [RHEA:53836]
  Function: Catalyzes the N-acylation of UDP-3-O-acylglucosamine using 3-hydroxyacyl-ACP as the acyl donor. Is involved in the biosynthesis of lipid A, a phosphorylated glycolipid that anchors the lipopolysaccharide to the outer membrane of the cell.
  Evidence for the pathway: by sequence model

Pathway: LPS lipid A biosynthesis (bacterial outer membrane biogenesis) in Prochlorococcus marinus (strain MIT 9313).
